EML4 (Homo sapiens): relations recorded in PhosphoSitePlus

EML4 has its phosphorylation controlled by NEK6 [PMID 16890222, 18220336, 18669648, 19276368, 19651622, 19691289 and 29 more].